Organism: Homo sapiens
EC: 2.3.2.-
Specific function: E3 SUMO-protein ligase; has a preference for SUMO2 and SUMO3 and facilitates UBE2I/UBC9-mediated sumoylation of target proteins (PubMed:26524493, PubMed:26524494). Plays a role in protein SUMO2 modification in response to stress caused by DNA damage and by proteasome inhibitors (in vitro). Required for MCM4 sumoylation (By similarity). Has no activity with SUMO1 (PubMed:26524493). Preferentially transfers an additional SUMO2 chain onto the SUMO2 consensus site 'Lys-11' (PubMed:26524493). Negatively regulates transcriptional activation mediated by the SMAD4 complex in response to TGF-beta signaling. Inhibits EP300-mediated acetylation of histone H3 at 'Lys-9' (PubMed:24324267). Plays a role in regulating the transcription of AR targets (PubMed:18656483).
Domains: PIN_11 (PF18479)

Pathways
protein sumoylation

Associated metabolites
TGF-beta

Gene Ontology
Biological process: positive regulation of transcription from RNA polymerase II promoter; negative regulation of transforming growth factor beta receptor signaling pathway; protein sumoylation; negative regulation of transcription initiation from RNA polymerase II promoter; negative regulation of histone H3-K9 acetylation; regulation of gene expression
Cellular component: PML body; nucleus
Molecular function: SUMO ligase activity; metal ion binding; transcription corepressor activity

References
PMID 14574404, PMID 15489334, PMID 19690332, PMID 9628581, PMID 11214970, PMID 23186163, PMID 28112733, PMID 25218447, PMID 25772364, PMID 25755297, PMID 24129315, PMID 25114211, PMID 24324267, PMID 18656483, PMID 26524493, PMID 26524494

Protein: E3 SUMO-protein ligase ZNF451 (gene ZNF451, UniProt Q9Y4E5, HMDBP14489); also called Coactivator for steroid receptors, E3 SUMO-protein transferase ZNF451, Zinc finger protein 451